A drug group

Name of this drug group: Fusidic acid
KEGG drug group DG00398

Members:
D04281  Fusidic acid (USAN/INN)
D00213  Fusidate sodium (USAN); Sodium fusidate (JP18)  <JP>
D08000  Diethanolamine fusidate
D08003  Fusidic acid hemihydrate

Comment:
ATC code: D06AX01 D09AA02 J01XC01 S01AA13
